Organism: Homo sapiens

Receptors in cell-cell communication lists:
- LRRC4C (Leucine-rich repeat-containing protein 4C): listed by Baccin 2019 (via LIANA), CellTalkDB, ConnectomeDB2025, EMBRACE (via LIANA), HPMR (via LIANA), LIANA consensus, LRdb, NicheNet v1, NicheNet v2, OmniPath ligrecextra, Ramilowski 2015, connectomeDB2020, iTALK; secreted ligand; inferred from the human pair; literature supported; stimulation; PMID 14595443, 25411505, 21946559, 19467332
- SIGLEC8 (Sialic acid-binding Ig-like lectin 8): listed by Cellinker (via LIANA), NicheNet v2
- CD300C (CMRF35-like molecule 6): listed by NicheNet v2

Ligand: NTNG1
Protein name: Netrin-G1